L-valine biosynthesis in Saccharolobus islandicus (strain Y.N.15.51 / Yellowstone #2) (Sulfolobus islandicus)

Class: Amino-acid biosynthesis

Sub-pathway: L-valine from pyruvate
Step 2 of 4: Ketol-acid reductoisomerase (NADP(+)), gene ilvC (YN1551_1277), UniProt C3NGW2, EC 1.1.1.86
  (2R)-2,3-dihydroxy-3-methylbutanoate + NADP(+) = (2S)-2-acetolactate + NADPH + H(+) [RHEA:22068]
  (2R,3R)-2,3-dihydroxy-3-methylpentanoate + NADP(+) = (S)-2-ethyl-2-hydroxy-3-oxobutanoate + NADPH + H(+) [RHEA:13493]
  Cofactors: Mg(2+)
  Evidence for the pathway: by sequence model
Step 3 of 4: Dihydroxy-acid dehydratase, gene ilvD (YN1551_0517), UniProt C3NLR8, EC 4.2.1.9
  (2R)-2,3-dihydroxy-3-methylbutanoate => 3-methyl-2-oxobutanoate + H2O [RHEA:24809]
  (2R,3R)-2,3-dihydroxy-3-methylpentanoate => (S)-3-methyl-2-oxopentanoate + H2O [RHEA:27694]
  Cofactors: [2Fe-2S] cluster, Mg(2+)
  Evidence for the pathway: by sequence model
